Molybdopterin biosynthesis in Aliivibrio salmonicida (strain LFI1238) (Vibrio salmonicida (strain LFI1238))

Class: Cofactor biosynthesis

Member: Cyclic pyranopterin monophosphate synthase, gene moaC (VSAL_I1878), UniProt B6EGI3, EC 4.6.1.17
  (8S)-3',8-cyclo-7,8-dihydroguanosine 5'-triphosphate = cyclic pyranopterin phosphate + diphosphate [RHEA:49580]
  Function: Catalyzes the conversion of (8S)-3',8-cyclo-7,8-dihydroguanosine 5'-triphosphate to cyclic pyranopterin monophosphate (cPMP).
  Evidence for the pathway: by sequence model
